Class: enzyme

Ligands:
- 7-hydroxystaurosporine (inhibitor, inhibition; pIC50 6.0; human; PMID 10786669)
- AZD7762 (inhibitor, inhibition; pIC50 8.0; human; PMID 22551018)
- CCT241533 (inhibitor, inhibition; pIC50 8.5; human; PMID 21239475)
- CCT245737 (inhibitor, inhibition; pIC50 5.6; human; PMID 27167172)
- CDK inhibitor 4.35 (inhibitor, inhibition; pIC50 6.3; human; PMID 30943029)
- Chk2 inhibitor II (inhibitor, inhibition; pKi 7.4; human; PMID 18077363)
- PF-477736 (inhibitor, inhibition; pIC50 7.3; human; PMID 18723486)
- compound 25b [PMID: 22564207] (inhibitor, inhibition; pIC50 7.5; human; PMID 22564207)
- isogranulatimide (inhibitor, inhibition; pIC50 5.5; human; PMID 18077363)
- prexasertib (inhibitor, inhibition; pIC50 8.1; human; PMID 26141948)

Target: checkpoint kinase 2
Family: CHK1 subfamily; RAD53 family
Genes: human CHEK2; mouse Chek2; rat Chek2